Simplified schematic overview of the biosynthesis of the main secondary metabolites stored and/or secreted by tomato glandular trichome cells
Plant Glandular Trichomes as Targets for Breeding or Engineering of Resistance to Herbivores. Joris J. Glas, et al. Int J Mol Sci. 2012;13(12):17077-17103. PMC3546740, F2

Simplified schematic overview of the biosynthesis of the main secondary metabolites stored and/or secreted by tomato glandular trichome cells. Major pathway names are shown in red, key enzymes or enzyme complexes in purple, and stored and/or secreted compounds in blue. Metabolic routes are projected onto their subcellular location, however final modification reactions (e.g., glycosylations, acylations, methylations, hydroxylations), which can take place at various organelles, are not shown for clarity. Abbreviations used: 4CL, 4-coumarate CoA ligase; ACP, acyl carrier protein; BCKD, branched-chain keto acid dehydrogenase (multi-enzyme complex); C4H, cinnamate 4-hydroxylase; CoA, coenzyme A; DMAPP, dimethylallyl diphosphate; DTS, diterpene synthase; E4P, erythrose 4-phosphate; ER, endoplasmic reticulum; FAS, fatty acid synthesis, FPP, farnesyl diphosphate; GA3P, glyceraldehyde 3-phosphate; GGPP, geranylgeranyldiphosphate; GPP, geranyldiphosphate; IPP, isopentenyl diphosphate; Leu, leucine; the non-mevalonate pathway, also known as the 2-C-methyl-D-erythritol 4-phosphate (MEP) or 1-deoxy-D-xylulose 5-phosphate (DOXP) pathway; MTS, monoterpene synthase; MVA pathway, mevalonate pathway; NPP, neryldiphosphate; PAL, phenylalanine ammonia lyase; PEP, phosphoenolpyruvate; Phe, phenylalanine; STS, sesquiterpene synthase; Val, valine. Solid black arrows indicate established biochemical reactions. Dashed black arrows indicate hypothetical reactions. A single arrow does not necessarily represent a single enzymatic conversion.

Text mining of the figure suggests these Homo sapiens genes: KLHL27, FAS, STS, ACY1
